Type: complex
Organism: Homo sapiens

Targets:
[this complex] up-regulates the activity of RAB7A as a guanine nucleotide exchange factor. PMID 33144569

Regulator: MON1-CCZ1B guanyl-nucleotide exchange factor complex, MON1A variant
Identifier: SIGNOR-C635
Members: MON1A, RMC1, CCZ1B